Enzyme: [1-hydroxy-2-(trimethylamino)ethyl]phosphonate dioxygenase (glycine-betaine-forming)
EC 1.13.11.90
Class: Oxidoreductases > Acting on single donors with incorporation of molecular oxygen (oxygenases) > With incorporation of two atoms of oxygen
Systematic name: [(1R)-1-hydroxy-2-(trimethylamino)ethyl]phosphonate:oxygen 1R-oxidoreductase (glycine-betaine-forming)
Also called: tmpB (gene name)

Reaction
[(1R)-1-hydroxy-2-(trimethylamino)ethyl]phosphonate + O2 = glycine betaine + phosphate

Reactions in KEGG
[(1R)-1-Hydroxy-2-(trimethylamino)ethyl]phosphonate + Oxygen <=> Betaine + Orthophosphate (R12614)

Substrates
[(1R)-1-hydroxy-2-(trimethylamino)ethyl]phosphonate; O2

Products
glycine betaine; phosphate

Comment
Requires Fe2+. This bacterial enzyme is involved in a degradation pathway for [2-(trimethylamino)ethyl]phosphonate.

Orthologs
[1-hydroxy-2-(trimethylamino)ethyl]phosphonate dioxygenase (tmpB, K24290)

History
EC 1.13.11.90 created 2020

References
Rajakovich LJ et al. A New Microbial Pathway for Organophosphonate Degradation Catalyzed by Two Previously Misannotated Non-Heme-Iron Oxygenases. Biochemistry 58:1627-1647 (2019) PMID:30789718
